AMP biosynthesis via de novo pathway in Caulobacter vibrioides (strain NA1000 / CB15N) (Caulobacter crescentus)

Class: Purine metabolism

Sub-pathway: AMP from IMP
Step 1 of 2: Adenylosuccinate synthetase, gene purA (CCNA_03201), UniProt B8H3C9, EC 6.3.4.4
  IMP + L-aspartate + GTP = N(6)-(1,2-dicarboxyethyl)-AMP + GDP + phosphate + 2 H(+) [RHEA:15753]
  Cofactors: Mg(2+)
  Location: Cytoplasm
  Function: Plays an important role in the de novo pathway of purine nucleotide biosynthesis. Catalyzes the first committed step in the biosynthesis of AMP from IMP.
  Evidence for the pathway: by sequence model
